(3S)-3,4-dihydroxy-2-oxobutanoate (cpd35158) in ModelSEED biochemistry

formula C4H5O5, charge -1, mass 133.08; SMILES O=C([O-])C(=O)[C@@H](O)CO; InChIKey CODPBKJMVNZFKR-REOHCLBHSA-M

Synonyms: 2-dehydro-L-erythronate; 2-dehydro-L-threonate

MetaCyc CPD-19882; ChEBI 136669

Formed in:
- NAD + Threonate <=> NADH + H+ + (3S)-3,4-dihydroxy-2-oxobutanoate (rxn46099, EC 1.1.1.411)
Consumed in:
- (3S)-3,4-dihydroxy-2-oxobutanoate <=> (2S)-2,4-dihydroxy-3-oxobutanoate (rxn47649)